Equation: L-galactose + NAD(+) = L-galactono-1,4-lactone + NADH + H(+)
Participants:
- L-galactose [L-galactopyranose]: CHEBI:37619; formula C6H12O6, charge 0; SMILES OC[C@@H]1OC(O)[C@@H](O)[C@H](O)[C@@H]1O
- NAD(+) [NAD(1−)]: CHEBI:57540; formula C21H26N7O14P2, charge -1; SMILES NC(=O)c1ccc[n+]([C@@H]2O[C@H](COP(=O)([O-])OP(=O)([O-])OC[C@H]3O[C@@H](n4cnc5c(N)ncnc54)[C@H](O)[C@@H]3O)[C@@H](O)[C@H]2O)c1
- L-galactono-1,4-lactone: CHEBI:17464; formula C6H10O6, charge 0; SMILES O=C1O[C@H]([C@@H](O)CO)[C@@H](O)[C@@H]1O
- NADH [NADH(2−)]: CHEBI:57945; formula C21H27N7O14P2, charge -2; SMILES NC(=O)C1=CN([C@@H]2O[C@H](COP(=O)([O-])OP(=O)([O-])OC[C@H]3O[C@@H](n4cnc5c(N)ncnc54)[C@H](O)[C@@H]3O)[C@@H](O)[C@H]2O)C=CC1
- H(+) [hydron]: CHEBI:15378; formula H, charge 1; SMILES [H+]
Reaction SMILES (left to right): OC[C@@H]1OC(O)[C@@H](O)[C@H](O)[C@@H]1O.NC(=O)C1=CC=C[N+]([C@@H]2O[C@H](COP(=O)([O-])OP(=O)([O-])OC[C@H]3O[C@@H](N4C=NC5=C4N=CN=C5N)[C@H](O)[C@@H]3O)[C@@H](O)[C@H]2O)=C1>>[H][C@]1([C@@H](O)CO)OC(=O)[C@@H](O)[C@@H]1O.NC(=O)C1=CN([C@@H]2O[C@H](COP(=O)([O-])OP(=O)([O-])OC[C@H]3O[C@@H](N4C=NC5=C4N=CN=C5N)[C@H](O)[C@@H]3O)[C@@H](O)[C@H]2O)C=CC1.[H+]
Status: approved, chemically balanced.

Enzymes curated in Swiss-Prot (1 proteins, 1 organisms):
- Arabidopsis thaliana (Mouse-ear cress): LGALDH (O81884; experimental; PMID:12047629)

Literature: PMID:19297184, PMID:15509850, PMID:12047629, PMID:9620799

Enzyme classification: EC 1.1.1.316, L-galactose 1-dehydrogenase
Gene Ontology function: GO:0010349 L-galactose dehydrogenase activity
Cross-references: MetaCyc RXN-1884; KEGG R07675
Comment: Multi-step reaction: RHEA:81523 + RHEA:87083
Rhea entry RHEA:31559.
